Organism: Bos taurus
Type: enzyme
EC: 1.13.11.54, 1.13.11.53
General function: Involved in nickel ion binding
Specific function: Catalyzes the formation of formate and 2-keto-4-methylthiobutyrate (KMTB) from 1,2-dihydroxy-3-keto-5-methylthiopentene (DHK-MTPene). Also down-regulates cell migration mediated by MMP14.

Associated metabolites
Nickel

Pathways
Amino-acid biosynthesis; L-methionine biosynthesis via salvage pathway; L-methionine from S-methyl-5-thio-alpha-D-ribose 1-phosphate: step 5/6

Protein: 1,2-dihydroxy-3-keto-5-methylthiopentene dioxygenase (gene ADI1, UniProt Q3ZBL1, BMDBP01245)